CDP-diacylglycerol biosynthesis in Caenorhabditis briggsae

Class: Phospholipid metabolism

Sub-pathway: CDP-diacylglycerol from sn-glycerol 3-phosphate
Step 3 of 3: Phosphatidate cytidylyltransferase, mitochondrial, gene CBG04116, UniProt Q61X59, EC 2.7.7.41
  a 1,2-diacyl-sn-glycero-3-phosphate + CTP + H(+) => a CDP-1,2-diacyl-sn-glycerol + diphosphate [RHEA:16229]
  Cofactors: Mg(2+), Co(2+), Cu(2+)
  Location: Mitochondrion inner membrane; Peripheral membrane protein; Matrix side
  Function: Catalyzes the formation of CDP-diacylglycerol (CDP-DAG) from phosphatidic acid (PA) in the mitochondrial inner membrane. Required for the biosynthesis of the dimeric phospholipid cardiolipin, which stabilizes supercomplexes of the mitochondrial respiratory chain in the mitochondrial inner membrane.
  Evidence for the pathway: by similarity
